STAM2: innate immunity interactions
Curated in InnateDB. Organism: Homo sapiens.

STAM2 interacts with Stambp (physical association). anti tag coimmunoprecipitation, epithelial cell, cervical cancer cell line, PMID 20159979